Isopentenyl diphosphate biosynthesis via DXP pathway in Pseudomonas aeruginosa (strain LESB58)

Class: Isoprenoid biosynthesis

Sub-pathway: isopentenyl diphosphate from 1-deoxy-D-xylulose 5-phosphate
Step 1 of 6: 1-deoxy-D-xylulose 5-phosphate reductoisomerase, gene dxr (PLES_13851), UniProt B7V7G3, EC 1.1.1.267
  1-deoxy-D-xylulose 5-phosphate + NADPH + H(+) => 2-C-methyl-D-erythritol 4-phosphate + NADP(+) [RHEA:13717]
  Cofactors: Mg(2+), Mn(2+)
  Function: Catalyzes the NADPH-dependent rearrangement and reduction of 1-deoxy-D-xylulose-5-phosphate (DXP) to 2-C-methyl-D-erythritol 4-phosphate (MEP).
  Evidence for the pathway: by sequence model
Step 3 of 6: 4-diphosphocytidyl-2-C-methyl-D-erythritol kinase, gene ispE (PLES_50551), UniProt B7V0L5, EC 2.7.1.148
  4-CDP-2-C-methyl-D-erythritol + ATP = 4-CDP-2-C-methyl-D-erythritol 2-phosphate + ADP + H(+) [RHEA:18437]
  Function: Catalyzes the phosphorylation of the position 2 hydroxy group of 4-diphosphocytidyl-2C-methyl-D-erythritol.
  Evidence for the pathway: by sequence model
Step 4 of 6: 2-C-methyl-D-erythritol 2,4-cyclodiphosphate synthase, gene ispF (PLES_14081), UniProt B7V8C1, EC 4.6.1.12
  4-CDP-2-C-methyl-D-erythritol 2-phosphate = 2-C-methyl-D-erythritol 2,4-cyclic diphosphate + CMP [RHEA:23864]
  Cofactors: a divalent metal cation
  Evidence for the pathway: by sequence model
Step 5 of 6: 4-hydroxy-3-methylbut-2-en-1-yl diphosphate synthase (flavodoxin), gene ispG (PLES_11711), UniProt B7UWI8, EC 1.17.7.3
  (2E)-4-hydroxy-3-methylbut-2-enyl diphosphate + oxidized [flavodoxin] + H2O + 2 H(+) = 2-C-methyl-D-erythritol 2,4-cyclic diphosphate + reduced [flavodoxin] [RHEA:43604]
  Cofactors: [4Fe-4S] cluster
  Function: Converts 2C-methyl-D-erythritol 2,4-cyclodiphosphate (ME-2,4cPP) into 1-hydroxy-2-methyl-2-(E)-butenyl 4-diphosphate.
  Evidence for the pathway: by sequence model
Step 6 of 6: 4-hydroxy-3-methylbut-2-enyl diphosphate reductase, gene ispH (PLES_49401), UniProt B7V0A0, EC 1.17.7.4
  isopentenyl diphosphate + 2 oxidized [2Fe-2S]-[ferredoxin] + H2O = (2E)-4-hydroxy-3-methylbut-2-enyl diphosphate + 2 reduced [2Fe-2S]-[ferredoxin] + 2 H(+) [RHEA:24488]
  dimethylallyl diphosphate + 2 oxidized [2Fe-2S]-[ferredoxin] + H2O = (2E)-4-hydroxy-3-methylbut-2-enyl diphosphate + 2 reduced [2Fe-2S]-[ferredoxin] + 2 H(+) [RHEA:24825]
  Cofactors: [4Fe-4S] cluster
  Function: Catalyzes the conversion of 1-hydroxy-2-methyl-2-(E)-butenyl 4-diphosphate (HMBPP) into a mixture of isopentenyl diphosphate (IPP) and dimethylallyl diphosphate (DMAPP). Acts in the terminal step of the DOXP/MEP pathway for isoprenoid precursor biosynthesis.
  Evidence for the pathway: by sequence model
